ESCRT-III complex

Organism: Homo sapiens

Subunits
Charged multivesicular body protein 1a (CHMP1A, UniProt Q9HD42). Probable peripherally associated component of the endosomal sorting required for transport complex III (ESCRT-III) which is involved in multivesicular bodies (MVBs) formation and sorting of endosomal cargo proteins into MVBs. MVBs contain intraluminal vesicles (ILVs) that are generated by invagination and scission from the limiting membrane of the endosome and mostly are delivered to lysosomes enabling degradation of membrane proteins, such as stimulated growth factor receptors, lysosomal enzymes and lipids. The MVB pathway appears to require the sequential function of ESCRT-O, -I,-II and -III complexes. ESCRT-III proteins mostly dissociate from the invaginating membrane before the ILV is released. The ESCRT machinery also functions in topologically equivalent membrane fission events, such as the terminal stages of cytokinesis and the budding of enveloped viruses (HIV-1 and other lentiviruses). ESCRT-III proteins are believed to mediate the necessary vesicle extrusion and/or membrane fission activities, possibly in conjunction with the AAA ATPase VPS4. Involved in cytokinesis. Involved in recruiting VPS4A and/or VPS4B to the midbody of dividing cells. May also be involved in chromosome condensation. Targets the Polycomb group (PcG) protein BMI1/PCGF4 to regions of condensed chromatin. May play a role in stable cell cycle progression and in PcG gene silencing.
Charged multivesicular body protein 1b (CHMP1B, UniProt Q7LBR1). Probable peripherally associated component of the endosomal sorting required for transport complex III (ESCRT-III) which is involved in multivesicular bodies (MVBs) formation and sorting of endosomal cargo proteins into MVBs. MVBs contain intraluminal vesicles (ILVs) that are generated by invagination and scission from the limiting membrane of the endosome and mostly are delivered to lysosomes enabling degradation of membrane proteins, such as stimulated growth factor receptors, lysosomal enzymes and lipids. The MVB pathway appears to require the sequential function of ESCRT-O, -I,-II and -III complexes. ESCRT-III proteins mostly dissociate from the invaginating membrane before the ILV is released. The ESCRT machinery also functions in topologically equivalent membrane fission events, such as the terminal stages of cytokinesis and the budding of enveloped viruses (HIV-1 and other lentiviruses). ESCRT-III proteins are believed to mediate the necessary vesicle extrusion and/or membrane fission activities, possibly in conjunction with the AAA ATPase VPS4. Involved in cytokinesis. Involved in recruiting VPS4A and/or VPS4B and SPAST to the midbody of dividing cells. Involved in HIV-1 p6- and p9-dependent virus release.
Charged multivesicular body protein 2a (CHMP2A, UniProt O43633). Probable core component of the endosomal sorting required for transport complex III (ESCRT-III) which is involved in multivesicular bodies (MVBs) formation and sorting of endosomal cargo proteins into MVBs. MVBs contain intraluminal vesicles (ILVs) that are generated by invagination and scission from the limiting membrane of the endosome and mostly are delivered to lysosomes enabling degradation of membrane proteins, such as stimulated growth factor receptors, lysosomal enzymes and lipids. The MVB pathway appears to require the sequential function of ESCRT-O, -I,-II and -III complexes. ESCRT-III proteins mostly dissociate from the invaginating membrane before the ILV is released. The ESCRT machinery also functions in topologically equivalent membrane fission events, such as the terminal stages of cytokinesis and the budding of enveloped viruses (HIV-1 and other lentiviruses). ESCRT-III proteins are believed to mediate the necessary vesicle extrusion and/or membrane fission activities, possibly in conjunction with the AAA ATPase VPS4. Involved in HIV-1 p6- and p9-dependent virus release.
Charged multivesicular body protein 2b (CHMP2B, UniProt Q9UQN3). Probable core component of the endosomal sorting required for transport complex III (ESCRT-III) which is involved in multivesicular bodies (MVBs) formation and sorting of endosomal cargo proteins into MVBs. MVBs contain intraluminal vesicles (ILVs) that are generated by invagination and scission from the limiting membrane of the endosome and mostly are delivered to lysosomes enabling degradation of membrane proteins, such as stimulated growth factor receptors, lysosomal enzymes and lipids. The MVB pathway appears to require the sequential function of ESCRT-O, -I,-II and -III complexes. ESCRT-III proteins mostly dissociate from the invaginating membrane before the ILV is released. The ESCRT machinery also functions in topologically equivalent membrane fission events, such as the terminal stages of cytokinesis and the budding of enveloped viruses (HIV-1 and other lentiviruses). ESCRT-III proteins are believed to mediate the necessary vesicle extrusion and/or membrane fission activities, possibly in conjunction with the AAA ATPase VPS4.
Charged multivesicular body protein 4a (CHMP4A, UniProt Q9BY43). Probable core component of the endosomal sorting required for transport complex III (ESCRT-III) which is involved in multivesicular bodies (MVBs) formation and sorting of endosomal cargo proteins into MVBs. MVBs contain intraluminal vesicles (ILVs) that are generated by invagination and scission from the limiting membrane of the endosome and mostly are delivered to lysosomes enabling degradation of membrane proteins, such as stimulated growth factor receptors, lysosomal enzymes and lipids. The MVB pathway appears to require the sequential function of ESCRT-O, -I,-II and -III complexes. ESCRT-III proteins mostly dissociate from the invaginating membrane before the ILV is released. The ESCRT machinery also functions in topologically equivalent membrane fission events, such as the terminal stages of cytokinesis and the budding of enveloped viruses (HIV-1 and other lentiviruses). ESCRT-III proteins are believed to mediate the necessary vesicle extrusion and/or membrane fission activities, possibly in conjunction with the AAA ATPase VPS4. When overexpressed, membrane-assembled circular arrays of CHMP4A filaments can promote or stabilize negative curvature and outward budding. Via its interaction with PDCD6IP involved in HIV-1 p6- and p9-dependent virus release.
Charged multivesicular body protein 4b (CHMP4B, UniProt Q9H444). Probable core component of the endosomal sorting required for transport complex III (ESCRT-III) which is involved in multivesicular bodies (MVBs) formation and sorting of endosomal cargo proteins into MVBs. MVBs contain intraluminal vesicles (ILVs) that are generated by invagination and scission from the limiting membrane of the endosome and mostly are delivered to lysosomes enabling degradation of membrane proteins, such as stimulated growth factor receptors, lysosomal enzymes and lipids. The MVB pathway appears to require the sequential function of ESCRT-O, -I,-II and -III complexes. ESCRT-III proteins mostly dissociate from the invaginating membrane before the ILV is released. The ESCRT machinery also functions in topologically equivalent membrane fission events, such as the terminal stages of cytokinesis and the budding of enveloped viruses (HIV-1 and other lentiviruses). ESCRT-III proteins are believed to mediate the necessary vesicle extrusion and/or membrane fission activities, possibly in conjunction with the AAA ATPase VPS4. When overexpressed, membrane-assembled circular arrays of CHMP4B filaments can promote or stabilize negative curvature and outward budding. Via its interaction with PDCD6IP involved in HIV-1 p6- and p9-dependent virus release.
Charged multivesicular body protein 4c (CHMP4C, UniProt Q96CF2). Probable core component of the endosomal sorting required for transport complex III (ESCRT-III) which is involved in multivesicular bodies (MVBs) formation and sorting of endosomal cargo proteins into MVBs. MVBs contain intraluminal vesicles (ILVs) that are generated by invagination and scission from the limiting membrane of the endosome and mostly are delivered to lysosomes enabling degradation of membrane proteins, such as stimulated growth factor receptors, lysosomal enzymes and lipids. The MVB pathway appears to require the sequential function of ESCRT-O, -I,-II and -III complexes. ESCRT-III proteins mostly dissociate from the invaginating membrane before the ILV is released. The ESCRT machinery also functions in topologically equivalent membrane fission events, such as the terminal stages of cytokinesis and the budding of enveloped viruses (HIV-1 and other lentiviruses). Key component of the cytokinesis checkpoint, a process required to delay abscission to prevent both premature resolution of intercellular chromosome bridges and accumulation of DNA damage: upon phosphorylation by AURKB, together with ZFYVE19/ANCHR, retains abscission-competent VPS4 (VPS4A and/or VPS4B) at the midbody ring until abscission checkpoint signaling is terminated at late cytokinesis. Deactivation of AURKB results in dephosphorylation of CHMP4C followed by its dissociation from ANCHR and VPS4 and subsequent abscission (PubMed:22422861, PubMed:24814515). ESCRT-III proteins are believed to mediate the necessary vesicle extrusion and/or membrane fission activities, possibly in conjunction with the AAA ATPase VPS4. Involved in HIV-1 p6- and p9-dependent virus release.
Charged multivesicular body protein 5 (CHMP5, UniProt Q9NZZ3). Probable peripherally associated component of the endosomal sorting required for transport complex III (ESCRT-III) which is involved in multivesicular bodies (MVBs) formation and sorting of endosomal cargo proteins into MVBs. MVBs contain intraluminal vesicles (ILVs) that are generated by invagination and scission from the limiting membrane of the endosome and mostly are delivered to lysosomes enabling degradation of membrane proteins, such as stimulated growth factor receptors, lysosomal enzymes and lipids. The MVB pathway appears to require the sequential function of ESCRT-O, -I,-II and -III complexes. ESCRT-III proteins mostly dissociate from the invaginating membrane before the ILV is released. The ESCRT machinery also functions in topologically equivalent membrane fission events, such as the terminal stages of cytokinesis and the budding of enveloped viruses (HIV-1 and other lentiviruses). ESCRT-III proteins are believed to mediate the necessary vesicle extrusion and/or membrane fission activities, possibly in conjunction with the AAA ATPase VPS4. Involved in HIV-1 p6- and p9-dependent virus release.
Charged multivesicular body protein 6 (CHMP6, UniProt Q96FZ7). Probable core component of the endosomal sorting required for transport complex III (ESCRT-III) which is involved in multivesicular bodies (MVBs) formation and sorting of endosomal cargo proteins into MVBs. MVBs contain intraluminal vesicles (ILVs) that are generated by invagination and scission from the limiting membrane of the endosome and mostly are delivered to lysosomes enabling degradation of membrane proteins, such as stimulated growth factor receptors, lysosomal enzymes and lipids. The MVB pathway appears to require the sequential function of ESCRT-O, -I,-II and -III complexes. ESCRT-III proteins mostly dissociate from the invaginating membrane before the ILV is released. The ESCRT machinery also functions in topologically equivalent membrane fission events, such as the terminal stages of cytokinesis and the budding of enveloped viruses (HIV-1 and other lentiviruses). ESCRT-III proteins are believed to mediate the necessary vesicle extrusion and/or membrane fission activities, possibly in conjunction with the AAA ATPase VPS4. In the ESCRT-III complex, it probably serves as an acceptor for the ESCRT-II complex on endosomal membranes.
Charged multivesicular body protein 3 (CHMP3, UniProt Q9Y3E7). Probable core component of the endosomal sorting required for transport complex III (ESCRT-III) which is involved in multivesicular bodies (MVBs) formation and sorting of endosomal cargo proteins into MVBs. MVBs contain intraluminal vesicles (ILVs) that are generated by invagination and scission from the limiting membrane of the endosome and mostly are delivered to lysosomes enabling degradation of membrane proteins, such as stimulated growth factor receptors, lysosomal enzymes and lipids. The MVB pathway appears to require the sequential function of ESCRT-O, -I,-II and -III complexes. ESCRT-III proteins mostly dissociate from the invaginating membrane before the ILV is released. The ESCRT machinery also functions in topologically equivalent membrane fission events, such as the terminal stages of cytokinesis and the budding of enveloped viruses (HIV-1 and other lentiviruses). ESCRT-III proteins are believed to mediate the necessary vesicle extrusion and/or membrane fission activities, possibly in conjunction with the AAA ATPase VPS4. Selectively binds to phosphatidylinositol 3,5-bisphosphate PtdIns(3,5)P2 and PtdIns(3,4)P2 in preference to other phosphoinositides tested. Involved in late stages of cytokinesis. Plays a role in endosomal sorting/trafficking of EGF receptor. Isoform 2 prevents stress-mediated cell death and accumulation of reactive oxygen species when expressed in yeast cells.